Operon: ywjE to ywjD operon
Species: Bacillus subtilis 168
Database: SubtiWiki

Genes in order:
1. ywjE (BSU_37190): minor cardiolipin synthetase
2. ywjD (BSU_37200): UV-damage-endonuclease
